Reaction: a reduced two electron carrier + all-trans-4,4'-diaponeurosporene + O2 = 4,4'-diaponeurosporenal + Acceptor + H2O
Not balanced or not checked.
Compounds:
- a reduced two electron carrier (MNXM36; metacycM:Donor-H2), H4*, charge 0, SMILES [H][*]([H])([H])[H]
- all-trans-4,4'-diaponeurosporene (MNXM729587; chebi:62743), C30H42, charge 0, SMILES CC(C)=C/C=C/C(C)=C/C=C/C(C)=C/C=C/C=C(C)/C=C/C=C(\C)CCC=C(C)C
- O2 (MNXM735438; chebi:15379), O2, charge 0, SMILES O=O
- 4,4'-diaponeurosporenal (MNXM6856; chebi:79065), C30H40O, charge 0, SMILES CC(C)=CCC/C(C)=C/C=C/C(C)=C/C=C/C=C(C)/C=C/C=C(C)/C=C/C=C(\C)C=O
- Acceptor (MNXM8975; keggC:C00028)
- H2O (WATER; mnx:WATER), H2O, charge 0, SMILES [H]O[H]

The same reaction in each source database:
- ModelSEED: O2 + 4,4'-Diaponeurosporene + Donor-H2 = H2O + 4,4'-Diaponeurosporen-4-al + Acceptor

Names: diaponeurosporene oxygenase; RXN-9306.c
EC numbers: 1.14.99.-
Source identifiers: ModelSEED rxn25489
MetaNetX MNXR177458
